musk ketone
Mus musculus, Comparative Toxicogenomics Database, MeSH C031448

Musk ketone results in increased expression of mRNA:
- Cyp1a2, CYP2B1, CYP3A2, CYP3A9 (PMID 9441723)

Musk ketone results in increased activity of protein:
- CYP1A, CYP2B1 (PMID 9441723)

Musk ketone results in increased expression of protein:
- CYP1A, CYP2B1 (PMID 9441723)

Interactions in context:
- musk ketone inhibits the reaction [Phenobarbital results in increased activity of CYP2B1 protein] (PMID 9441723)
